Arhgap1: innate immunity interactions
Curated in InnateDB. Organism: Mus musculus.

- Eed physically associates with Arhgap1 (physical association). coimmunoprecipitation, stem cell, embryo, PMID 24457600